octanoyl-CoA + H2O = octanoate + CoA + H(+)
Rhea reaction RHEA:30143

Left side:
- octanoyl-CoA [octanoyl-CoA(4−)]: CHEBI:57386; formula C29H46N7O17P3S, charge -4; SMILES CCCCCCCC(=O)SCCNC(=O)CCNC(=O)[C@H](O)C(C)(C)COP(=O)([O-])OP(=O)([O-])OC[C@H]1O[C@@H](n2cnc3c(N)ncnc32)[C@H](O)[C@@H]1OP(=O)([O-])[O-]
- H2O [water]: CHEBI:15377; formula H2O, charge 0; SMILES O
Right side:
- octanoate: CHEBI:25646; formula C8H15O2, charge -1; SMILES CCCCCCCC(=O)[O-]
- CoA [coenzyme A(4−)]: CHEBI:57287; formula C21H32N7O16P3S, charge -4; SMILES CC(C)(COP(=O)([O-])OP(=O)([O-])OC[C@H]1O[C@@H](n2cnc3c(N)ncnc32)[C@H](O)[C@@H]1OP(=O)([O-])[O-])[C@@H](O)C(=O)NCCC(=O)NCCS
- H(+) [hydron]: CHEBI:15378; formula H, charge 1; SMILES [H+]
Reaction SMILES (left to right): CCCCCCCC(=O)SCCNC(=O)CCNC(=O)[C@H](O)C(C)(C)COP(=O)([O-])OP(=O)([O-])OC[C@H]1O[C@@H](N2C=NC3=C2N=CN=C3N)[C@H](O)[C@@H]1OP(=O)([O-])[O-].[H]O[H]>>CCCCCCCC(=O)[O-].CC(C)(COP(=O)([O-])OP(=O)([O-])OC[C@H]1O[C@@H](N2C=NC3=C2N=CN=C3N)[C@H](O)[C@@H]1OP(=O)([O-])[O-])[C@@H](O)C(=O)NCCC(=O)NCCS.[H+]
Status: approved, chemically balanced.
Gene Ontology function: GO:0052815 medium-chain fatty acyl-CoA hydrolase activity
Specific form of: a medium-chain fatty acyl-CoA + H2O = a medium-chain fatty acid + CoA + H(+) (RHEA:68184)

Enzymes curated in Swiss-Prot (26 proteins, 9 organisms):
- Escherichia coli (strain K12): tesB, Acyl-CoA thioesterase 2 (P0AGG2; physiological direction left-to-right; experimental; PMID:18702504, PMID:24271180)
- Homo sapiens (Human): ACOT7, Cytosolic acyl coenzyme A thioester hydrolase (O00154; physiological direction left-to-right; curator inference; PMID:10578051); ACOT8, Acyl-coenzyme A thioesterase 8 (O14734; physiological direction left-to-right; experimental; PMID:10944470, PMID:9153233, PMID:9299485); ACAA2, 3-ketoacyl-CoA thiolase, mitochondrial (P42765; physiological direction left-to-right; experimental; PMID:25478839); THEM4, Acyl-coenzyme A thioesterase THEM4 (Q5T1C6; physiological direction left-to-right; experimental; PMID:19453107); ACOT13, Acyl-coenzyme A thioesterase 13 (Q9NPJ3; physiological direction left-to-right; experimental; PMID:19170545); ACOT9, Acyl-coenzyme A thioesterase 9, mitochondrial (Q9Y305; physiological direction left-to-right; by similarity)
- Humulus lupulus (European hop): TE4, Acyl-coenzyme A thioesterase 4, mitochondrial (S4TF94; physiological direction left-to-right; experimental; PMID:23300257)
- Mus musculus (Mouse): Acot8, Acyl-coenzyme A thioesterase 8 (P58137; physiological direction left-to-right; experimental; PMID:11673457); Them4, Acyl-coenzyme A thioesterase THEM4 (Q3UUI3; physiological direction left-to-right; by similarity); Acot5, Acyl-coenzyme A thioesterase 5 (Q6Q2Z6; physiological direction left-to-right; experimental; PMID:15007068, PMID:16940157); Acaa2, 3-ketoacyl-CoA thiolase, mitochondrial (Q8BWT1; physiological direction left-to-right; by similarity); Acot7, Cytosolic acyl coenzyme A thioester hydrolase (Q91V12; physiological direction left-to-right; by similarity); Acot13, Acyl-coenzyme A thioesterase 13 (Q9CQR4; physiological direction left-to-right; by similarity); Acot9, Acyl-coenzyme A thioesterase 9, mitochondrial (Q9R0X4; physiological direction left-to-right; experimental; PMID:23864032)
- Rattus norvegicus (Rat): Acaa2, 3-ketoacyl-CoA thiolase, mitochondrial (P13437; physiological direction left-to-right; by similarity); Them4, Acyl-coenzyme A thioesterase THEM4 (Q566R0; physiological direction left-to-right; by similarity); Acot7, Cytosolic acyl coenzyme A thioester hydrolase (Q64559; physiological direction left-to-right; experimental; PMID:7906114); Acot8, Acyl-coenzyme A thioesterase 8 (Q8VHK0; physiological direction left-to-right; experimental; PMID:11785945)
- Bos taurus (Bovine): THEM4, Acyl-coenzyme A thioesterase THEM4 (A1A4L1; physiological direction left-to-right; by similarity); ACOT9, Acyl-coenzyme A thioesterase 9, mitochondrial (Q3SWX2; physiological direction left-to-right; by similarity); ACAA2, 3-ketoacyl-CoA thiolase, mitochondrial (Q3T0R7; physiological direction left-to-right; by similarity)
- Escherichia coli O157:H7: tesB, Acyl-CoA thioesterase 2 (P0AGG3; physiological direction left-to-right; by similarity)
- Pongo abelii (Sumatran orangutan) (Pongo pygmaeus abelii): ACOT13, Acyl-coenzyme A thioesterase 13 (Q5R833; physiological direction left-to-right; by similarity); ACAA2, 3-ketoacyl-CoA thiolase, mitochondrial (Q5RES5; physiological direction left-to-right; by similarity)
- Xenopus laevis (African clawed frog): them4, Acyl-coenzyme A thioesterase THEM4 (Q6GLK2; physiological direction left-to-right; by similarity)

Literature: PMID:24271180, PMID:9163348, PMID:11785945, PMID:19453107, PMID:23300257, PMID:18702504, PMID:11673457
